Pathway figure: Changes in metabolic pathways of major secondary metabolites in the rhizomes of P
Paper: Response mechanism of major secondary metabolites of Polygonatum kingianum to selenium nanoparticles. Xiaolin Wan, et al. Front Plant Sci. 2024;15(NA). PMC11688289, F5

Caption: Changes in metabolic pathways of major secondary metabolites in the rhizomes of P. kingianum after 40 days of treatment with different concentrations of selenium. (A) Differential metabolites and genes in the flavonoid metabolic pathway under SeNPs treatment (CHS: chalcone synthase; IFS: isoflavonoid synthase; HID: 2-hydroxyisoflavanone dehydratase; HMM1: 2,7,4’-trihydroxyisoflavanone 4’-O-methyltransferase; CYP81E9: isoflavone 3’-hydroxylase; PBS: pseudobaptigenin synthase; IFR: isoflavone reductase; VR: vestitone reductase; F3H: flavanone 3-dioxygenase; F3’5’H: flavanoid 3’,5’-hydroxylase; CYP75B1: flavonoid 3’-monooxygenase; DFR: dihydroflavonol 4-reductase; ANS: anthocyanidin synthase; FNSI: flavone synthase I; CYP93B16: flavone synthase II; FLS: flavonol synthase; LAR: leucoanthocyanidin reductase). (B) Differential metabolites and genes in the polysaccharide metabolic pathway under SeNPs treatment (UGPase: UDP glucose pyrophosphorylase; CesA: cellulose synthase; GPT: glucose-1-phosphate guanylyltransferase; SUS: sucrose synthase; ISU: inulosucrase; SFT: sucrose 6-fructosyltransferase; 6-FFH: beta-2,6-fructan-6-levanbiohydrolase; INU: 2,6-beta-D-fructan fructanohydrolase; GCK: glucose-1-phosphate adenylyltransferase; AGS: ADP-glucose starch synthase; GBSSI: NDP-glucose-starch glucosyltransferase; BE: 1,4-alpha-glucan branching enzyme). Blue ovals represent metabolites with reduced content. Orange rectangles represent enzymes that were up-regulated by the differential gene, blue rectangles represent enzymes that were down-regulated by the differential gene, and green rectangles represent enzymes that underwent both down- and up-regulation by the differential gene
